EC 3.8.1.7: 4-chlorobenzoyl-CoA dehalogenase (BRENDA) (part 2 of 2)
Reaction: 4-chlorobenzoyl-CoA + H2O = 4-hydroxybenzoyl CoA + chloride

Xu, D.; Wei, Y.; Wu, J.; Dunaway-Mariano, D.; Guo, H.; Cui, Q.; Gao, J. QM/MM studies of the enzyme-catalyzed dechlorination of 4-chlorobenzoyl-CoA provide insight into reaction energetics (2004), J. Am. Chem. Soc., 126, 13649-13658.
Organisms: Pseudomonas sp.
Protein: A5JTM5
Substrates and products: 4-chlorobenzoyl-CoA + H2O -> 4-hydroxybenzoyl-CoA + chloride (reaction rate is limited by the formation of the Meisenheimer comlex, rather than by its decomposition)
Variants: G113A (mutation significantly increases the barrier by disrupting the hydrogen bond with the Gly114 backbone)

Dong, J.; Luo, L.; Dunaway-Mariano, D.; Carey, P.R. Raman evidence for product binding to the enzyme W137F 4-chlorobenzoyl-CoA dehalogenase in two conformational states (2005), J. Raman Spectros., 36, 320-325.
Organisms: Pseudomonas sp.
Substrates and products: 4-chlorobenzoyl-CoA + H2O -> 4-hydroxybenzoyl-CoA + chloride (product: the variant W137A binds the product 4-hydroxybenzoyl in two conformational states in the active site. In these two forms the 4-hydroxybenzoyl moiety is experiencing modest and very strong electron electron polarizing environments. The two forms may be interconverted by varying the temperature)
Names used: 4-CBA-CoA dehalogenase

Zhou, L.; Poh, R.P.; Marks, T.S.; Chowdhry, B.Z.; Smith, A.R. Structure and denaturation of 4-chlorobenzoyl coenzyme A dehalogenase from Arthrobacter sp. strain TM-1 (2008), Biodegradation, 19, 65-75.
Organisms: Arthrobacter sp.
Protein: Arthrobacter sp. strain TM-1
Natural substrates and products: 4-chlorobenzoyl-CoA + H2O -> 4-hydroxybenzoyl-CoA + chloride
Cofactors: coenzyme A
Specific activity: 0.007 µmol/min/mg (time elapsed at 45°C, 1020 min, recovery 1.7%); 0.08 µmol/min/mg (time elapsed at 45°C, 120 min, recovery 19.9%); 0.082 µmol/min/mg (time elapsed at 45°C, 0 min, recovery 20.4%); 0.082 µmol/min/mg (time elapsed at 45°C, 15 min, recovery 20.4%); 0.082 µmol/min/mg (time elapsed at 45°C, 5 min, recovery 20.4%); 0.194 µmol/min/mg (renaturation of 4-CBCoA dehalogenaase following exposure to elevated temperature, 55°C, activity after heating to 60°C 0.081, recovery 20.1%); 0.243 µmol/min/mg (renaturation of 4-CBCoA dehalogenaase following exposure to elevated temperature, 20°C, activity after heating to 60°C 0.038, recovery 9.5%); 0.301 µmol/min/mg (renaturation of 4-CBCoA dehalogenaase following exposure to elevated temperature, 30°C, activity after heating to 60°C 0.051, recovery 12.7%); 0.349 µmol/min/mg (renaturation of 4-CBCoA dehalogenaase following exposure to elevated temperature, 50°C, activity after heating to 60°C 0.082, recovery 20.4%); 0.36 µmol/min/mg (renaturation of 4-CBCoA dehalogenaase following exposure to elevated temperature, 40°C, activity after heating to 60°C 0.055, recovery 13.7%); 0.363 µmol/min/mg (renaturation of 4-CBCoA dehalogenaase after return from pH 5.2 to pH 7.4, incubation time 7 min, recovery 89%); 0.365 µmol/min/mg (renaturation of 4-CBCoA dehalogenaase after return from pH 10.1 to pH 7.4, incubation time 7 min, recovery 90%); 0.402 µmol/min/mg (renaturation of 4-CBCoA dehalogenaase following exposure to elevated temperature, 45°C, activity after heating to 60°C 0.083, recovery 20.6%); 0.407 µmol/min/mg (renaturation of 4-CBCoA dehalogenaase after return from pH 10.1 to pH 7.4, incubation time 17 min, recovery 99%); 0.41 µmol/min/mg (pH 7.4); 0.41 µmol/min/mg (renaturation of 4-CBCoA dehalogenaase after return from pH 5.2 to pH 7.4, incubation time 17 min, recovery 100%)
Subunits: trimer
pH optimum: 7.4 (activity assay)
pH range: 7.4 (when incubated for 5 Min at 1.5 mg ml-1 in buffer at 5.2 or 10.1 enzyme activity is lost completely)
Temperature optimum: 30 °C (activity assay); 45 °C (activity is maximal at 45°C and is totally lost by heating to 60°C for 5 min)
Purification: 4-CBCoA dehalogenase is purified to homogeneity from cells of Arthrobacter sp. strain TM-1
Renaturation: denaturation and renaturation experiments as functions of pH and temperature are performed
Names used: 4-CBCoA dehalogenase; 4-chlorobenzoyl-CoA dehalogenase

Chae, J.C.; Song, B.; Zylstra, G.J. Identification of genes coding for hydrolytic dehalogenation in the metagenome derived from a denitrifying 4-chlorobenzoate degrading consortium (2008), FEMS Microbiol. Lett., 281, 203-209.
Organisms: consortium cosmid clone pGZ1
Protein: FcbB identified by metagenomic analysis (PCR)
Names used: 4-chlorobenzoyl-CoA dehalogenase; FcbB

Wang, G.; Li, R.; Li, S.; Jiang, J. A novel hydrolytic dehalogenase for the chlorinated aromatic compound chlorothalonil (2010), J. Bacteriol., 192, 2737-2745.
Organisms: Pseudomonas sp., Pseudomonas sp. CTN-3
Protein: chd (C7EW69) (a 2,4,5,6-tetrachloroisophthalonitrile (chlorothalonil)-degrading strain) [Pseudomonas sp., Pseudomonas sp. CTN-3]
Natural substrates and products: 2,4,5,6-tetrachloroisophthalonitrile + H2O -> 4-hydroxy-trichloroisophthalonitrile + chloride [Pseudomonas sp., Pseudomonas sp. CTN-3]
Substrates and products: 2,4,5,6-tetrachloroisophthalonitrile + H2O -> 4-hydroxy-trichloroisophthalonitrile + chloride (a regiospecific hydroxyl substitution at the 4-chlorine atom of chlorothalonil. Histidines 128 and 157, serine 126, aspartates 45, 130 and 184, and tryptophan 241 are essential for the dehalogenase activity; product: product identified by reverse-phase HPLC, tandem mass spectrometry, and NMR) [Pseudomonas sp., Pseudomonas sp. CTN-3]; no activity with chlorobenzene, 4-dichlorobenzene, 4-chloronitrobenzene, pentachloronitrobenzene, 4-chlorobenzoate, 4-chlorophenylacetic acid, 3-chloroaniline, 4-chloroaniline, and pentachlorophenol [Pseudomonas sp., Pseudomonas sp. CTN-3]
Cofactors: Chd dehalogenates chlorothalonil under anaerobic and aerobic conditions and does not require the presence of cofactors such as CoA and ATP [Pseudomonas sp.]
Metals and ions: no activating effects by Cu2+, Ba2+, Mg2+, or Ni2+ [Pseudomonas sp.]; Zn2+ (activates) [Pseudomonas sp.]
Inhibitors (-): 1,10-phenanthroline (complete inhibition, recovered by the subsequent supplementation with Zn2+) [Pseudomonas sp.]; diethyl dicarbonate (complete inhibition) [Pseudomonas sp.]; N-bromosuccinimide (complete inhibition) [Pseudomonas sp.]; SDS (90% inhibition) [Pseudomonas sp.]; Triton X-100 (50% inhibition) [Pseudomonas sp.]; Tween 80 (60% inhibition) [Pseudomonas sp.]
KM: 0.112 mM for 2,4,5,6-tetrachloroisophthalonitrile (pH 7.0, 50°C) [Pseudomonas sp.]
kcat: 207 s-1 for 2,4,5,6-tetrachloroisophthalonitrile (pH 7.0, 50°C) [Pseudomonas sp.]
kcat/KM: 0.185 mM-1 s-1 for 2,4,5,6-tetrachloroisophthalonitrile (pH 7.0, 50°C) [Pseudomonas sp.]
Function: evolution (Chd contains a putative conserved domain of the metallo-beta-lactamase superfamily and shows the highest identity with several metallohydrolases) [Pseudomonas sp.]
Variants: D130A (site-directed mutagenesis, inactive mutant) [Pseudomonas sp.]; D184A (site-directed mutagenesis, inactive mutant) [Pseudomonas sp.]; D337A (site-directed mutagenesis, the Km for the mutant Chd increases to 0.176 mM, 50% transformation activity compared to the wild-type Chd) [Pseudomonas sp.]; D45A (site-directed mutagenesis, inactive mutant) [Pseudomonas sp.]; H128Q (site-directed mutagenesis, inactive mutant) [Pseudomonas sp.]; H157Q (site-directed mutagenesis, inactive mutant) [Pseudomonas sp.]; H63Q (site-directed mutagenesis, the Km for the mutant Chd increases to 0.154 mM compared to the wild-type) [Pseudomonas sp.]
Subunits: monomer (1 x 36000, SDS-PAGE, 1 * 33886, mass spectrometry) [Pseudomonas sp.]
Molecular weight: 33886 Da (1 x 36000, SDS-PAGE, 1 * 33886, mass spectrometry) [Pseudomonas sp.]
pH optimum: 7 [Pseudomonas sp.]
Temperature optimum: 50 °C [Pseudomonas sp.]
pI: 4.13 (sequence calculation) [Pseudomonas sp.]
pH stability: 6-9 (purified Chd, 95% activity remaining after 30 min) [Pseudomonas sp.]
Thermal stability: 40 °C (Chd is fairly stable up to) [Pseudomonas sp.]; 50 °C (purified enzyme, 95% activity remaining after 10 min, 18% after 1 h) [Pseudomonas sp.]; 60 °C (purified Chd, complete loss of activity after 1 h) [Pseudomonas sp.]
Storage: -20°C, purified enzyme,50 mM PBS, pH 7.0, 10% glycerol, no loss of Chd activity within 3 months [Pseudomonas sp.]; 4°C, purified enzyme, 3-5% of Chd activity is lost within 8 weeks [Pseudomonas sp.]
Cloning: DNA and amino acid sequence determination and analysis, recombinant expression [Pseudomonas sp.]
Purification: recombinant enzyme [Pseudomonas sp.]
Names used: 4-chlorobenzoyl-CoA dehalogenase [Pseudomonas sp.]; 4-chlorobenzoyl-coenzyme A dehalogenase [Pseudomonas sp.]; CHD [Pseudomonas sp.]

Plotnikova, E.; Solyanikova, I.; Egorova, D.; Shumkova, E.; Golovleva, L. Degradation of 4-chlorobiphenyl and 4-chlorobenzoic acid by the strain Rhodococcus ruber P25 (2012), Microbiology, 81, 143-153.
Organisms: Rhodococcus ruber, Rhodococcus ruber P25
Protein: IEGM896, gene fcbB [Rhodococcus ruber, Rhodococcus ruber P25]
Natural substrates and products: degradation via the stages of formation of intermediates, 4-hydroxybenzoate and protocatechuic acid, to compounds of the basic metabolism is controlled by the fcbA and fcbB genes encoding 4-chlorobenzoate-CoA ligase and 4-chlorobenzoate-CoA-dehalogenase, respectively, overview [Rhodococcus ruber, Rhodococcus ruber P25]
Substrates and products: 4-chlorobenzoate + H2O -> 4-hydroxybenzoate + chloride [Rhodococcus ruber, Rhodococcus ruber P25]
Function: metabolism (the organism catalyzes the initial dehalogenation reaction of 4-chlorobenzoic acid degeneration via the stages of formation of intermediates, 4-hydroxybenzoate and protocatechuic acid, to compounds of the basic metabolism, also involvement of protocatechuate 4,5-dioxygenase, overview) [Rhodococcus ruber]
Source tissue: cell culture (strain P25 utilizes 4-chlorobiphenyl and 4-chlorobenzoic acid as sole carbon and energy sources) [Rhodococcus ruber]
Cloning: gene fcbB, partial DNA and amino acid sequence determination and analysis [Rhodococcus ruber]
Names used: 4-CBA-CoA dehalogenase [Rhodococcus ruber]; 4-chlorobenzoate-CoA-dehalogenase [Rhodococcus ruber]